Glycolysis in Lactobacillus johnsonii (strain CNCM I-12250 / La1 / NCC 533)

Class: Carbohydrate degradation

Sub-pathway: D-glyceraldehyde 3-phosphate and glycerone phosphate from D-glucose
Step 2 of 4: Glucose-6-phosphate isomerase, gene pgi (LJ_0924), UniProt Q74K31, EC 5.3.1.9
  alpha-D-glucose 6-phosphate = beta-D-fructose 6-phosphate [RHEA:11816]
  Location: Cytoplasm
  Function: Catalyzes the reversible isomerization of glucose-6-phosphate to fructose-6-phosphate.
  Evidence for the pathway: by sequence model
Step 3 of 4: ATP-dependent 6-phosphofructokinase, gene pfkA (LJ_1079), UniProt Q74JM8, EC 2.7.1.11
  beta-D-fructose 6-phosphate + ATP = beta-D-fructose 1,6-bisphosphate + ADP + H(+) [RHEA:16109]
  Cofactors: Mg(2+)
  Regulation: Allosterically activated by ADP and other diphosphonucleosides, and allosterically inhibited by phosphoenolpyruvate.
  Location: Cytoplasm
  Evidence for the pathway: by sequence model

Sub-pathway: D-glyceraldehyde 3-phosphate from glycerone phosphate
Step 1 of 1: Triosephosphate isomerase, gene tpiA (LJ_0874), UniProt Q74K79, EC 5.3.1.1
  D-glyceraldehyde 3-phosphate = dihydroxyacetone phosphate [RHEA:18585]
  Location: Cytoplasm
  Evidence for the pathway: by sequence model

Sub-pathway: pyruvate from D-glyceraldehyde 3-phosphate
Step 2 of 5: Phosphoglycerate kinase, gene pgk (LJ_0873), UniProt P62413, EC 2.7.2.3
  (2R)-3-phosphoglycerate + ATP = (2R)-3-phospho-glyceroyl phosphate + ADP [RHEA:14801]
  Location: Cytoplasm
  Evidence for the pathway: by sequence model
Step 3 of 5: 2,3-bisphosphoglycerate-dependent phosphoglycerate mutase 1, gene gpmA1 (LJ_0164), UniProt Q74LL9, EC 5.4.2.11
  (2R)-2-phosphoglycerate = (2R)-3-phosphoglycerate [RHEA:15901]
  Function: Catalyzes the interconversion of 2-phosphoglycerate and 3-phosphoglycerate.
  Evidence for the pathway: by sequence model
Step 3 of 5: 2,3-bisphosphoglycerate-dependent phosphoglycerate mutase 2, gene gpmA2 (LJ_0380), UniProt Q74L45, EC 5.4.2.11
  (2R)-2-phosphoglycerate = (2R)-3-phosphoglycerate [RHEA:15901]
  Function: Catalyzes the interconversion of 2-phosphoglycerate and 3-phosphoglycerate.
  Evidence for the pathway: by sequence model
Step 4 of 5: Enolase 1, gene eno1 (LJ_0875), UniProt Q74K78, EC 4.2.1.11
  (2R)-2-phosphoglycerate = phosphoenolpyruvate + H2O [RHEA:10164]
  Cofactors: Mg(2+)
  Location: Cytoplasm. Secreted. Cell surface
  Evidence for the pathway: by sequence model
Step 4 of 5: Enolase 2, gene eno2 (LJ_1246), UniProt Q74J64, EC 4.2.1.11
  (2R)-2-phosphoglycerate = phosphoenolpyruvate + H2O [RHEA:10164]
  Cofactors: Mg(2+)
  Location: Cytoplasm. Secreted. Cell surface
  Function: Catalyzes the reversible conversion of 2-phosphoglycerate (2-PG) into phosphoenolpyruvate (PEP). It is essential for the degradation of carbohydrates via glycolysis.
  Evidence for the pathway: by sequence model
Step 4 of 5: Enolase 3, gene eno3 (LJ_1416), UniProt Q74IV0, EC 4.2.1.11
  (2R)-2-phosphoglycerate = phosphoenolpyruvate + H2O [RHEA:10164]
  Cofactors: Mg(2+)
  Location: Cytoplasm. Secreted. Cell surface
  Function: Catalyzes the reversible conversion of 2-phosphoglycerate (2-PG) into phosphoenolpyruvate (PEP). It is essential for the degradation of carbohydrates via glycolysis.
  Evidence for the pathway: by sequence model
